Histidine Metabolism in Escherichia coli str. K-12 substr. MG1655
Subsystem of Ecoli-GEM, a genome-scale metabolic model of Escherichia coli str. K-12 substr. MG1655. It holds 10 reactions and 9 genes.

1. Phosphoribosylpyrophosphate synthetase, EC 2.7.6.1
   ATP + Alpha-D-Ribose 5-phosphate <=> AMP + H+ + 5-Phospho-alpha-D-ribose 1-diphosphate  (cytosol)
   Genes: prs [b1207]

2. ATP phosphoribosyltransferase, EC 2.4.2.17
   ATP + 5-Phospho-alpha-D-ribose 1-diphosphate => Diphosphate + 1-(5-Phosphoribosyl)-ATP  (cytosol)
   Genes: hisG [b2019]

3. Phosphoribosyl-ATP pyrophosphatase, EC 3.6.1.31
   H2O + 1-(5-Phosphoribosyl)-ATP => H+ + Diphosphate + 1-(5-Phosphoribosyl)-AMP  (cytosol)
   Genes: hisI [b2026]

4. Phosphoribosyl-AMP cyclohydrolase, EC 3.5.4.19
   H2O + 1-(5-Phosphoribosyl)-AMP => 1-(5-Phosphoribosyl)-5-[(5-phosphoribosylamino)methylideneamino]imidazole-4-carboxamide  (cytosol)
   Genes: hisI [b2026]

5. 1-(5-phosphoribosyl)-5-[(5-phosphoribosylamino)methylideneamino)imidazole-4-carboxamide isomerase, EC 5.3.1.16
   1-(5-Phosphoribosyl)-5-[(5-phosphoribosylamino)methylideneamino]imidazole-4-carboxamide <=> 5-[(5-phospho-1-deoxyribulos-1-ylamino)methylideneamino]-1-(5-phosphoribosyl)imidazole-4-carboxamide  (cytosol)
   Genes: hisA [b2024]

6. Imidazole-glycerol-3-phosphate synthase, EC 4.1.3.-, 2.4.2.-
   L-Glutamine + 5-[(5-phospho-1-deoxyribulos-1-ylamino)methylideneamino]-1-(5-phosphoribosyl)imidazole-4-carboxamide => 5-Amino-1-(5-Phospho-D-ribosyl)imidazole-4-carboxamide + D-erythro-1-(Imidazol-4-yl)glycerol 3-phosphate + L-Glutamate + H+  (cytosol)
   Genes: hisH [b2023] and hisF [b2025]

7. Imidazoleglycerol-phosphate dehydratase, EC 4.2.1.19
   D-erythro-1-(Imidazol-4-yl)glycerol 3-phosphate => H2O + 3-(Imidazol-4-yl)-2-oxopropyl phosphate  (cytosol)
   Genes: hisB [b2022]

8. Histidinol-phosphate transaminase, EC 2.6.1.9
   L-Glutamate + 3-(Imidazol-4-yl)-2-oxopropyl phosphate => 2-Oxoglutarate + L-Histidinol phosphate  (cytosol)
   Genes: hisC [b2021]

9. Histidinol-phosphatase, EC 3.1.3.15
   H2O + L-Histidinol phosphate => L-Histidinol + Phosphate  (cytosol)
   Genes: hisB [b2022]

10. Histidinol dehydrogenase, EC 1.1.1.23
   H2O + L-Histidinol + 2 NAD+ => 3 H+ + L-Histidine + 2 NADH  (cytosol)
   Genes: hisD [b2020]